Caption: A schematic diagram explaining how TRPC3 acts as an anti-apoptotic regulator via RASA4-MAPK pathway in MDA-MB-231. TNBC cell line MDA-MB-231 overexpresses TRPC3 on the plasma membrane. Functional presence of TRPC3 regulates calcium entry across the plasma membrane into the cytosol. TRPC3 is oncogenic in MDA-MB-231 with suppression of ERK1/2 phosphorylation. TRPC3 blocker Pyr3 and DN of TRPC3 inhibit cell proliferation and induce apoptosis in a caspase-dependent manner. Blocking TRPC3 activates MAPK pathways in MDA-MB-231. RASA4, a Ca2+-promoted Ras-MAPK pathway suppressor, is located on the plasma membrane of MDA-MB-231 where it inhibits Ras-MAPK pathway. Ca2+ influx through TRPC3 channel sustains the expression of RASA4 on the cell plasma membrane. Blocking TRPC3 decreases the cytosolic Ca2+ level; this, in turn, decreases the amount of RASA4 on the plasma membrane, with concomitant activation of MAPK pathway. Taken together, functional TRPC3 channels over-expressed on the plasma membrane contribute to the apoptosis resistance of MDA-MB-231 cells through regulating Ca2+-dependent signaling cascade. Our study suggests that TRPC3 can be exploited as a potential molecular-based therapeutic target for TNBC.
Paper: TRPC3 Regulates the Proliferation and Apoptosis Resistance of Triple Negative Breast Cancer Cells through the TRPC3/RASA4/MAPK Pathway. Yan Wang, et al. Cancers (Basel). 2019 Apr;11(4):558. PMC6520729, Figure 6
Pathway figure: Schematic diagram explaining how TRPC3 acts as an anti-apoptotic regulator via RASA4-MAPK pathway in MDA-MB-231
